Regulon: BirA regulon
Organism: Clostridium acetobutylicum ATCC 824
Source: RegPrecise 3
Regulator type: Transcription factor
Regulation mode: repressor
Size: 8 genes in 4 operons
Method: comparative genomics reconstruction; positions are relative to the first gene's start codon
Biological process: Biotin biosynthesis
Effector: Biotin
Regulator family: BirA
Regulator locus tag: CAC0212, CAC0589
Regulog: BirA - Clostridia-1

Regulated operons:
- birA. Site: TTGTAAAC-(16)-GTTTACAA at -147 (score 9.1). Genes: birA (CAC0212): Biotin-protein ligase (EC 6.3.4.15) / Biotin operon repressor.
- bioY1-bioD-bioA. Site: TTGTTAAC-(16)-GTTAACAA at -68 (score 8.9). Genes: bioY1 (CAC1360): Substrate-specific component BioY of biotin ECF transporter; bioD (CAC1361): Dethiobiotin synthetase (EC 6.3.3.3); bioA (CAC1362): Adenosylmethionine-8-amino-7-oxononanoate aminotransferase (EC 2.6.1.62).
- bioY1-bioB. Site: TTGTAAAC-(16)-GTTTACAA at -51 (score 9.1). Genes: bioY1 (CAC0211): Substrate-specific component BioY of biotin ECF transporter; bioB (CAC0210): Biotin synthase (EC 2.8.1.6).
- bioY2-CAC3455. Site: TTGTAAAC-(16)-GTTTACAA at -46 (score 9.1). Genes: bioY2 (CAC3456): Substrate-specific component BioY of biotin ECF transporter; CAC3455: Iron-sulfur binding protein, hypothetical.
